MNXR109984: glycoprotein 3-alpha-L-fucosyltransferase

Reaction: GDP + G00178 = G00015 + GDP-L-fucose
Not balanced or not checked.
Compounds:
- GDP (MNXM1103287; keggG:G10620)
- G00178 (MNXM13356; keggG:G00178)
- G00015 (MNXM4136; keggG:G00015)
- GDP-L-fucose (MNXM731357; keggG:G10615)
EC numbers: 2.4.1.214 (glycoprotein 3-alpha-L-fucosyltransferase)

The same reaction in each source database:
- KEGG R06015: GDP-L-fucose + G00015 <=> GDP + G00178
